Roquefortine F
KEGG compound C22171

## Properties
Formula: C23H25N5O3
Exact mass: 419.1957
Mol weight: 419.48

## Reactions
N1-Hydroxy-roquefortine C + S-Adenosyl-L-methionine <=> Roquefortine F + S-Adenosyl-L-homocysteine (R12447, EC 2.1.1.-)
Roquefortine F + [Reduced NADPH---hemoprotein reductase] + Oxygen <=> Neoxaline + [Oxidized NADPH---hemoprotein reductase] + H2O (R12448, EC 1.14.14.-)

## Pathways
Staurosporine biosynthesis (map00404)
Biosynthesis of secondary metabolites (map01110)

## Cross-references
PubChem: 405226362
